DUMP biosynthesis in Escherichia coli (strain SMS-3-5 / SECEC)

Class: Pyrimidine metabolism

Sub-pathway: dUMP from dCTP (dUTP route)
Step 1 of 2: dCTP deaminase, gene dcd (EcSMS35_0995), UniProt B1LNX6, EC 3.5.4.13
  dCTP + H2O + H(+) = dUTP + NH4(+) [RHEA:22680]
  Function: Catalyzes the deamination of dCTP to dUTP.
  Evidence for the pathway: by sequence model
Step 2 of 2: Deoxyuridine 5'-triphosphate nucleotidohydrolase, gene dut (EcSMS35_3975), UniProt B1LK77, EC 3.6.1.23
  dUTP + H2O = dUMP + diphosphate + H(+) [RHEA:10248]
  Cofactors: Mg(2+)
  Function: This enzyme is involved in nucleotide metabolism: it produces dUMP, the immediate precursor of thymidine nucleotides and it decreases the intracellular concentration of dUTP so that uracil cannot be incorporated into DNA.
  Evidence for the pathway: by sequence model
